Glycerophosphoserine (cpd15468) in ModelSEED biochemistry

formula C6H13NO8P, charge -1, mass 258.0; SMILES [NH3+][C@@H](COP(=O)([O-])OC[C@H](O)CO)C(=O)[O-]; InChIKey ZWZWYGMENQVNFU-UHNVWZDZSA-M

Synonyms: (2S)-2-ammonio-3-({[(2R)-2,3-dihydroxypropoxy]phosphinato}oxy)propanoate; (2S)-2-azaniumyl-3-({[(2R)-2,3-dihydroxypropoxy]phosphinato}oxy)propanoate; sn-glycero-3-phospho-L-serine; sn-glycero-3-phosphoserine

MetaCyc CPD0-2030; ChEBI 64765; BiGG g3ps

Formed in:
- H2O [inside] + ATP [inside] + Glycerophosphoserine [outside] => ADP [inside] + Phosphate [inside] + H+ [inside] + Glycerophosphoserine [inside] (rxn08565)
- Glycerophosphoserine [inside] <=> Glycerophosphoserine [outside] (rxn08566)
- 2 H2O + L-1-PHOSPHATIDYL-SERINE <=> Glycerophosphoserine + 2 a carboxylate (rxn50123)
- H2O + a 1-acyl-sn-glycero-3-phospho-L-serine <=> Carboxylic acid + Glycerophosphoserine (rxn50124)
- H2O + 1-(9Z-octadecenoyl)-sn-glycero-3-phospho-L-serine => H+ + Oleate + Glycerophosphoserine (rxn51189)
- H2O + 1-hexadecanoyl-sn-glycero-3-phospho-L-serine <=> H+ + Palmitate + Glycerophosphoserine (rxn51941)
- H2O + 1-octadecanoyl-sn-glycero-3-phosphoserine => H+ + ocdca + Glycerophosphoserine (rxn53094)
- H2O + a 1-acyl-sn-glycero-3-phospho-L-serine <=> Glycerophosphoserine + Fatty-Acids (rxn60622)
Consumed in:
- H2O + Glycerophosphoserine => L-Serine + H+ + Glycerol-3-phosphate (rxn08668, EC 3.1.4.46)